# asnC regulon

Organism: Escherichia coli str. K-12 substr. MG1655
Source: Abasy Atlas

Activated targets (1):
- asnA (b3744), AsnA: weak evidence

Repressed targets (3):
- mioC (b3742), flavoprotein involved in biotin synthesis: weak evidence
- mnmG (b3741), protein involved in modification of U34 in tRNA: weak evidence
- asnC (b3743), AsnC: weak evidence

Regulator gene: b3743, DNA-binding transcriptional dual regulator AsnC
